E3 ubiquitin ligase: TRIM72 (tripartite motif containing 72)
Species: Homo sapiens
Database: UbiBrowser, known E3 ligase substrates
Description: E3 family: RING

Substrates (1):
- RAC1 (Rac family small GTPase 1): In summary, we identified MG53 as a novel RAC1 inhibitor and tumor suppressor in HCC, and it suppressed HCC progression by inducing K48-linked polyubiquitination of RAC1 and further inhibiting the RAC1-MAPK signaling.; PMID 35858925
